RHEA:28719: adenine(in) + H(+)(in) = adenine(out) + H(+)(out)

Left side:
- adenine (inside): CHEBI:16708; formula C5H5N5, charge 0; SMILES Nc1ncnc2[nH]cnc12
- H(+) [hydron] (inside): CHEBI:15378; formula H, charge 1; SMILES [H+]
Right side:
- adenine (outside): CHEBI:16708; formula C5H5N5, charge 0; SMILES Nc1ncnc2[nH]cnc12
- H(+) [hydron] (outside): CHEBI:15378; formula H, charge 1; SMILES [H+]
Reaction SMILES (left to right): NC1=C2N=CNC2=NC=N1.[H+]>>NC1=C2N=CNC2=NC=N1.[H+]
Status: approved, transport across a membrane, chemically balanced.
Cross-references: EcoCyc TRANS-RXN0-447; MetaCyc TRANS-RXN0-447
